Organism: Homo sapiens

Complexes listed under this subunit:
- HT_DM_Cluster485: SAP130, ING2, [this subunit] [Compleat; PMID 22036573]
- p33ING1b-PCNA complex: PCLAF, [this subunit] [CORUM, Compleat; PMID 16288740]

Subunit: ING1